o,p'-DDT
Oncorhynchus mykiss, Comparative Toxicogenomics Database, MeSH C016340

O,p'-DDT binds to protein:
- ESR1 (PMID 11162928)
- SHBG (PMID 11792437)

O,p'-DDT results in increased expression of mRNA:
- GH1, PRL (PMID 16188257)

Interactions in context:
- [o,p'-DDT co-treated with Fulvestrant] results in decreased expression of PRL mRNA (PMID 16188257)
